EC 3.4.14.5: dipeptidyl-peptidase IV (BRENDA) (part 3 of 33)
Reaction: release of an N-terminal dipeptide, Xaa-Yaa-/-Zaa-, from a polypeptide, preferentially when Yaa is Pro, provided Zaa is neither Pro nor hydroxyproline
Natural substrates and products in Homo sapiens: vasostatin-1 + H2O -> ? [Gupta 2009a]; gastrin-releasing peptide + H2O -> ? [Pei 2008]; glucagon-like peptide-1 (7-36)-amide + H2O -> ? [Pei 2008]; growth hormone-releasing hormone + H2O -> ? [Pei 2008]; peptide YY + H2O -> ? [Pei 2008]; glucagon-like peptide 1 + H2O -> ? [Gwaltney 2008, Dai 2008, Ahren 2008a, Gallwitz 2008, Serra 2008, Boschmann 2009, Connolly 2008, Fuchs 2009, Someya 2008, Ahren 2008b, Boehringer 2010, Wang 2009, Yu 2010, Jiang 2010]; glucose-dependent insulinotropic polypeptide + H2O -> ? [Ahren 2008a]; CCL11 + H2O -> CCL11(3-74) + ? [Forssmann 2008]; glucagon-like peptide + H2O -> ? [Thomas 2008]; stromal cell-derived factor-1 + H2O -> ? [Yu 2010]; DPP-IV typically cleaves Xaa-Pro or Xaa-Ala dipeptides from the N-terminus of peptides [Kotackova 2009]; promastoparan + H2O -> mastoparan + ? [Jang 2010]; XaaPro dipeptides linked to a free amino group present on an aromatic ring or on a sugar entity are prodrugs that efficiently release the parent drug upon conversion by DPPIV [Diez-Torrubia 2010]
Substrates and products in Homo sapiens: Ala-Ala-2-naphthylamide + H2O -> Ala-Ala + 2-naphthylamine [Caporale 1985, Saison 1983, Püschel 1982]; beta-casomorphin + H2O -> ? [Caporale 1985, Augustyns 1999, Green 2006b]; Gly-Pro-2-naphthylamide + H2O -> Gly-Pro + 2-naphthylamine [Caporale 1985, Saison 1983, Püschel 1982]; procasomorphin + H2O -> ? [Caporale 1985]; Gly-Pro-4-nitroanilide + H2O -> Gly-Pro + 4-nitroaniline [Schön 1984, Heins 1984, Kojima 1980, Shibuya-Saruta 1996, Iwaki-Egawa 1998, Chikuma 1990, Baer 2003, Lambeir 2003, Durinx 2000, Rasmussen 2003, Aertgeerts 2004a, Bjelke 2004]; casomorphin + H2O -> ? [Püschel 1982]; Gly-Hyp-Ala + H2O -> Ala + ? [Püschel 1982]; Gly-Pro-4-methoxy-2-naphthylamide + H2O -> Gly-Pro + 4-methoxy-2-naphthylamine [Püschel 1982, Hendriks 1988, De Meester 1992]; His-Pro-Phe + H2O -> His-Pro + Phe [Püschel 1982]; kentsin + H2O -> Thr-Pro + ? [Püschel 1982]; Lys-Pro-4-methoxy-2-naphthylamide + H2O -> Lys-Pro + 4-methoxy-2-naphthylamine [Püschel 1982]; Phe-Ala-Pro-2-naphthylamide + H2O -> ? [Püschel 1982]; Phe-Pro-2-naphthylamide + H2O -> Phe-Pro + 2-naphthylamine (L-Phe-L-Pro-2-naphthylamide) [Püschel 1982]; Pro-Pro-Gly + H2O -> Gly + ? [Püschel 1982]; substance P + H2O -> Arg-Pro + Lys-Pro + ? [Püschel 1982, Augustyns 1999]; synthetic renin inhibitor + H2O -> ? (His-Pro-Phe-His-Leu-D-Leu-Val-Tyr) [Püschel 1982]; Tyr-D-Ala-Gly-Phe-Met-NH2 + H2O -> ? [Püschel 1982]; cleaves Gly-Pro from the N-terminal end of the fibrin alpha chain [Mentlein 1982]; Arg-Pro-4-nitroanilide + H2O -> Arg-Pro + 4-nitroaniline [Kojima 1980, Chikuma 1990]; Lys-Pro-4-nitroanilide + H2O -> Lys-Pro + 4-nitroaniline [Kojima 1980, Chikuma 1990, Lambeir 2003]; Gly-azetidine-2-carboxyl-3,5-dibromo-4-hydroxyanilide + H2O -> Gly-azetidine + 3,5-dibromo-4-hydroxyaniline [Shibuya-Saruta 1996]; Gly-L-hydroxyproline-3,5-dibromo-4-hydroxyanilide + H2O -> Gly-L-hydroxyproline + 3,5-dibromo-4-hydroxyaniline [Shibuya-Saruta 1996]; Gly-Pro-3,5-dibromo-4-hydroxyanilide + H2O -> Gly-Pro + 3,5-dibromo-4-hydroxyaniline [Shibuya-Saruta 1996]; Ala-Pro-4-nitroanilide + H2O -> Ala-Pro + 4-nitroaniline [Iwaki-Egawa 1998, Lorey 2003]; Val-Ala-4-nitroanilide + H2O -> Val-Ala-4-nitroaniline [Iwaki-Egawa 1998]; N-tosyl-Gly-L-Pro-7-amido-4-methylcoumarin + H2O -> N-tosyl-Gly-L-Pro + 7-amino-4-methylcoumarin [Chikuma 1990]; incretin hormone glucagon-like peptide 1 + H2O -> ? (i.e. GLP-1, degradation, regulation of activity) [Oefner 2003]; Ala-Ala-4-nitroanilide + H2O -> Ala-Ala + 4-nitroaniline [Baer 2003]
Substrates and products in Homo sapiens: Gly-Pro-7-amido-4-methylcoumarin + H2O -> Gly-Pro + 7-amino-4-methylcoumarin [Baer 2003, Leiting 2003, Kondo 2007b, Sakashita 2007, Kondo 2008, Lawandi 2009]; Ala-Pro-4-nitroanilide + H2O -> Ala-Pro + 4-nitroaniline (high activity) [Lambeir 2003]; Asn-Pro-4-nitroanilide + H2O -> Asn-Pro + 4-nitroaniline [Lambeir 2003]; Asp-Pro-4-nitroanilide + H2O -> Asp-Pro + 4-nitroaniline (low activity) [Lambeir 2003]; Gly-Ala-4-nitroanilide + H2O -> Gly-Ala + 4-nitroaniline (low activity) [Lambeir 2003]; His-Ala-4-nitroanilide + H2O -> His-Ala + 4-nitroaniline [Lambeir 2003]; His-Pro-4-nitroanilide + H2O -> His-Pro + 4-nitroaniline [Lambeir 2003]; Ile-Pro-4-nitroanilide + H2O -> Ile-Pro + 4-nitroaniline [Lambeir 2003]; Lys-Ala-4-nitroanilide + H2O -> Lys-Ala + 4-nitroaniline [Lambeir 2003]; substrate specificity [Lambeir 2003]; Phe-Ala-4-nitroanilide + H2O -> Phe-Ala + 4-nitroaniline [Lambeir 2003]; Phe-Pro-4-nitroanilide + H2O -> Phe-Pro + 4-nitroaniline [Lambeir 2003]; Pro-Ala-4-nitroanilide + H2O -> Pro-Ala + 4-nitroaniline (best substrate) [Lambeir 2003]; Pro-Pro-4-nitroanilide + H2O -> Pro-Pro + 4-nitroaniline (high activity) [Lambeir 2003]; Ser-Pro-4-nitroanilide + H2O -> Ser-Pro + 4-nitroaniline [Lambeir 2003]; Tyr-Ala-4-nitroanilide + H2O -> Tyr-Ala + 4-nitroaniline [Lambeir 2003]; Tyr-Pro-4-nitroanilide + H2O -> Tyr-Pro + 4-nitroaniline [Lambeir 2003]; Val-Pro-4-nitroanilide + H2O -> Val-Pro + 4-nitroaniline [Lambeir 2003]; glucose-dependent insulinotropic polypeptide(1-30) peptide + H2O -> ? (GIP-fragment) [Kuehn-Wache 2003]; glucose-dependent insulinotropic polypeptide(1-42) peptide + H2O -> ? (GIP-fragment) [Kuehn-Wache 2003]; glucose-dependent insulinotropic polypeptide(1-6) peptide + H2O -> ? (GIP-fragment, very low activity) [Kuehn-Wache 2003]; substrate specificty, no activity with glucose-dependent insulinotropic polypeptide(3-42) peptide, [Gly2]glucose-dependent insulinotropic polypeptide(1-6) peptide, and [Val2]glucose-dependent insulinotropic polypeptide(1-6) peptide [Kuehn-Wache 2003]; [Gly2]glucose-dependent insulinotropic polypeptide(1-30) peptide + H2O -> ? (GIP-fragment with glycine at position 2 in the sequence) [Kuehn-Wache 2003]; [Ser2]glucose-dependent insulinotropic polypeptide(1-30) peptide + H2O -> ? (GIP-fragment with serine at position 2 in the sequence) [Kuehn-Wache 2003]; [Ser2]glucose-dependent insulinotropic polypeptide(1-6) peptide + H2O -> ? (GIP-fragment with serine at position 2 in the sequence) [Kuehn-Wache 2003]
Substrates and products in Homo sapiens: [Val2]glucose-dependent insulinotropic polypeptide(1-30) peptide + H2O -> ? (GIP-fragment with valine at position 2 in the sequence) [Kuehn-Wache 2003]; glucagon-like peptide-1 + H2O -> ? (i.e. GLP-1, degradation) [Pala 2003]; Ala-Pro-7-amido-4-methylcoumarin + H2O -> Ala-Pro + 7-amino-4-methylcoumarin [Leiting 2003, Aertgeerts 2004a, Aertgeerts 2004b]; Lys-Pro-7-amido-4-methylcoumarin + H2O -> Lys-Pro + 7-amino-4-methylcoumarin [Leiting 2003]; substrate specificity, positional scanning combinatorial dipeptide library profile shows that the enzyme is specific for Pro at P1 position and accepts a broad amino acid spectrum at P2 position with isoleucine and norleucine resulting in highest activity, norleucine-norleucine-rhodamine is no substrate, Gly-Ala-7-amido-4-methylcoumarin and Lys-Ala-7-amido-4-methylcoumarin are poor substrates [Leiting 2003]; norleucine-Pro-7-amido-4-methylcoumarin + H2O -> norleucine-Pro + 7-amino-4-methylcoumarin [Leiting 2003]; norleucine-Pro-rhodamine + H2O -> norleucine-Pro + rhodamine [Leiting 2003]; broad substrate specificity, structural elements of the substrate protein outside the immediate primary sequence of the cleavage site are crucial [Rosenblum 2003]; Gly-Pro-4-methoxy-2-naphthylamide -> Gly-Pro + 4-methoxy-2-naphthylamine (fluorogenic substrate) [Durinx 2000]; the enzyme binds with high affinity to adenosine deaminase, EC 3.5.4.4 [Durinx 2000]; N-(Gly-Pro)-N'-(5-chloropentanoyl)-rhodamine 110 + H2O -> Gly-Pro + N-(5-chloropentanoyl)-rhodamine 110 [Lorey 2003]; enzyme binds to adenosine deaminase ADA [Busek 2004]; NPY(1-36) peptide + H2O -> ? (peptide derived from the neuropeptide-Y) [Busek 2004]; NPY(3-36) peptide + H2O -> ? (peptide derived from the neuropeptide-Y) [Busek 2004]; Ala-Pro-7-amido-4-trifluoromethylcoumarin + H2O -> Ala-Pro + 7-amino-4-trifluoromethylcoumarin [Aertgeerts 2004a, Aertgeerts 2004b]; enzyme binds adenosine deaminase at the highly glycosylated beta-propeller domain [Aertgeerts 2004a]; substrate specificity, enzyme binds adenosine deaminase [Aertgeerts 2004b]; Ala-Pro-7-amido-4-trifluoromethyl coumarin + H2O -> Ala-Pro + 7-amino-4-trifluoromethyl coumarin [Thoma 2003]; enzyme binds to adenosine deaminase, EC 3.5.4.4 [Thoma 2003]; Gly-Pro-4-methylcoumarin 7-amide + H2O -> Gly-Pro + 7-amino-4-methylcoumarin [Sakashita 2006, Pei 2006, Sheehan 2007, Pei 2007]; B-type natriuretic peptide(1-32) + H2O -> B-type natriuretic peptide(3-32) + ? [Brandt 2006]; Gly-Phe-4-nitroanilide + H2O -> Gly-Phe + 4-nitroaniline [Balzarini 2004]
Substrates and products in Homo sapiens: Gly-Pro-glycinamide + H2O -> Gly-Pro + glycinamide (the anti-HIV drug Gly-Pro-glycinamide is not active as such, but rather behaves as a prodrug that must be obligatorily cleaved by VD26/DPP IV to Gly-Pro and glycinamide to exert its antiretroviral activity) [Balzarini 2004]; Gly-Pro-p-nitroanilide + H2O -> Gly-Pro + p-nitroaniline [Sharoyan 2006, Chien 2006, Tsai 2006, Lu 2007, Yasuda 2006, Yamazaki 2006, Zhang 2019]; kinetic characteristics of SADA (the catalytic subunit of adenosine deaminase), are modulated by the interaction with DPPIV-CD26 in favour of neutralization of toxic nucleosides (especially 2ยด-dAdo) in the extracellular medium [Sharoyan 2006]; Gly-Pro-4-methylcoumaryl-7-amide + H2O -> Gly-Pro + 7-amino-4-methylcoumarin [Fukushima 2008a, Yoshida 2007]; Ala-Pro-p-nitroanilide + H2O -> Ala-Pro + p-nitroaniline [Magnin 2006, Lai 2007]; glucagon-like peptide-1 + H2O -> ? [McIntyre 2007, Ahren 2007b, Drucker 2007, Duffy 2007b, Green 2006b, Crepaldi 2007]; glucose-dependent insulinotropic polypeptide + H2O -> ? [McIntyre 2007, Drucker 2007, Green 2006b, Crepaldi 2007]; Substance P + H2O -> ? [Drucker 2007, Green 2006b, Byrd 2008, Moore 2008]; glucagon-like peptide 1 + H2O -> ? [Rosenstock 2008, Moore 2008, Fukushima 2008b, Christopher 2008]; alpha1-microglobulin + H2O -> ? [Green 2006b]; aprotinin + H2O -> ? [Green 2006b]; corticotropin-like intermediate lobe peptide + H2O -> ? [Green 2006b]; gastrin-releasing peptide + H2O -> ? [Green 2006b]; growth hormone-releasing hormone + H2O -> ? [Green 2006b, Moore 2008]; procolipase + H2O -> ? [Green 2006b]; prolactin + H2O -> ? [Green 2006b]; trypsinogen propeptide + H2O -> ? [Green 2006b]; Tyr-melanostatin + H2O -> ? [Green 2006b]; SDF-1/CXCL12 + H2O -> ? (CD26 can cleave SDF-1/CXCL12 to a chemotactically-null molecule) [Campbell 2008]; EPLGRQLTSGP + H2O -> Glu-Pro + LGRQLTSGP (the sequence EPLGRQLTSGP, which corresponds to the propeptide fragment of alpha-2 plasmin inhibitor) [Yates 2007]; VPAC2P-PEG + H2O -> ? (VPAC2P-PEG is a VPAC2 receptor agonist peptide that acts as a glucose-dependent insulin secretagogue. Proteolysis by DPPIV may contribute to the in vivo clearance of VPAC2P-PEG. The N-terminus of VPAC2P-PEG is modified by N-terminal acetylation to impart DPPIV resistance. The acetylated peptide, Ac-VPAC2P-PEG, is a selective and potent VPAC2 agonist, resistant to DPPIV proteolysis) [Clairmont 2006]; Gly-Pro 4-nitroanilide + H2O -> Gly-Pro + 4-nitroaniline [Christopherson 2007]

References:
[Caporale 1985] Caporale, C.; Fontanella, A.; Petrilli, P.; Pucci, P.; Molinaro, M.F.; Picone, D.; Auricchio, S. Isolation and characterization of dipeptidyl peptidase IV from human meconium. Functional role of beta-casomorphins (1985), FEBS Lett., 184, 273-277.
[Schön 1984] Schön, E.; Demuth, H.U.; Barth, A.; Ansorge, S. Dipeptidyl peptidase IV of human lymphocytes. Evidence for specific hydrolysis of glycylproline p-nitroanilide in T-lymphocytes (1984), Biochem. J., 223, 255-258.
[Heins 1984] Heins, J.; Neubert, K.; Barth, A.; Canizaro, P.C.; Behal, F.J. Kinetic investigation of the hydrolysis of aminoacyl p-nitroanilides by dipeptidyl peptidase IV from human and pig kidney (1984), Biochim. Biophys. Acta, 785, 30-35.
[Saison 1983] Saison, M.; Verlinden, J.; van Leuven, F.; Cassiman, J.J.; van den Berghe, H. Identification of cell surface dipeptidylpeptidase IV in human fibroblasts (1983), Biochem. J., 216, 177-183.
[Püschel 1982] Püschel, G.; Mentlein, R.; Heymann, E. Isolation and characterization of dipeptidyl peptidase IV from human placenta (1982), Eur. J. Biochem., 126, 359-365.
[Mentlein 1982] Mentlein, R.; Heymann, E. Dipeptidyl peptidase IV inhibits the polymerization of fibrin monomers (1982), Arch. Biochem. Biophys., 217, 748-750.
[Kojima 1980] Kojima, K.; Hama, T.; Kato, T.; Nagatsu, T. Rapid chromatographic purification of dipeptidyl peptidase IV in human submaxillary gland (1980), J. Chromatogr., 189, 233-240.
[Shibuya-Saruta 1996] Shibuya-Saruta, H.; Kasahara, Y.; Hashimoto, Y. Human serum dipeptidyl peptidase IV (DPPIV) and its unique properties (1996), J. Clin. Lab. Anal., 10, 435-440.
[Hendriks 1988] Hendriks, D.; de Meester, I.; Umiel, T.; Vanhoof, G.; Scharpe, S.; Yaron, A. Dipeptidy peptidas IV activity in stimulated T lymphocytes (1988), Biochem. Soc. Trans., 16, 365-366.
[Augustyns 1999] Augustyns, K.; Bal, G.; Thonus, G.; Belyaev, A.; Zhang, X.M.; Bollaert, W.; Lambeir, A.M.; Durinx, C.; Goossens, F.; Haemers, A. The unique properties of dipeptidyl-peptidase IV (DPP IV / CD26) and the therapeutic potential of DPP IV inhibitors (1999), Curr. Med. Chem., 6, 311-327.
[Iwaki-Egawa 1998] Iwaki-Egawa, S.; Watanabe, Y.; Kikuya, Y.; Fujimoto, Y. Dipeptidyl peptidase IV from human serum: purification, characterization, and N-terminal amino acid sequence (1998), J. Biochem., 124, 428-433.
[De Meester 1992] De Meester, I.; Vanhoof, G.; Hendriks, D.; Demuth, H.U.; Yaron, A.; Scharpe, S. Characterization of dipeptidyl peptidase IV (CD26) from human lymphocytes (1992), Clin. Chim. Acta, 210, 23-24.
[Chikuma 1990] Chikuma, T.; Hama, T.; Nagatsu, T.; Kumegawa, M.; Kato, T. Purification and properties of dipeptidyl peptidase IV from human urine (1990), Biol. Chem. Hoppe-Seyler, 371, 325-330.
[Oefner 2003] Oefner, C.; D'Arcy, A.; Mac Sweeney, A.; Pierau, S.; Gardiner, R.; Dale, G.E. High-resolution structure of human apo dipeptidyl peptidase IV/CD26 and its complex with 1-[([2-[(5-iodopyridin-2-yl)amino]-ethyl]amino)-acetyl]-2-cyano-(S)-pyrrol idine (2003), Acta Crystallogr. Sect. D, 59, 1206-1212.
[Baer 2003] Baer, J.W.; Gerhartz, B.; Hoffmann, T.; Rosche, F.; Demuth, H.U. Characterisation of human DP IV produced by a Pichia pastoris expression system (2003), Adv. Exp. Med. Biol., 524, 103-108.
[Lambeir 2003] Lambeir, A.M.; Rea, D.; Fulop, V.; Kumagai, Y.; Augustyns, K.; De Meester, I.; Haemers, A.; Scharpe, S. Exploration of the active site of dipeptidyl peptidase IV from Porphyromonas gingivalis: comparison with the human enzyme (2003), Adv. Exp. Med. Biol., 524, 29-35.
[Kuehn-Wache 2003] Kuehn-Wache, K.; Hoffmann, T.; Manhart, S.; Brandt, W.; Demuth, H.U. The specificity of DP IV for natural substrates is peptide structure determined (2003), Adv. Exp. Med. Biol., 524, 57-63.
[Pala 2003] Pala, L.; Mannucci, E.; Pezzatini, A.; Ciani, S.; Sardi, J.; Raimondi, L.; Ognibene, A.; Cappadona, A.; Vannelli, B.G.; Rotella, C.M. Dipeptidyl peptidase-IV expression and activity in human glomerular endothelial cells (2003), Biochem. Biophys. Res. Commun., 310, 28-31.
[Leiting 2003] Leiting, B.; Pryor, K.D.; Wu, J.K.; Marsilio, F.; Patel, R.A.; Craik, C.S.; Ellman, J.A.; Cummings, R.T.; Thornberry, N.A. Catalytic properties and inhibition of proline-specific dipeptidyl peptidases II, IV and VII (2003), Biochem. J., 371, 525-532.
[Rosenblum 2003] Rosenblum, J.S.; Kozarich, J.W. Prolyl peptidases: a serine protease subfamily with high potential for drug discovery (2003), Curr. Opin. Chem. Biol., 7, 496-504.
[Durinx 2000] Durinx, C.; Lambeir, A.M.; Bosmans, E.; Falmagne, J.B.; Berghmans, R.; Haemers, A.; Scharpe, S.; De Meester, I. Molecular characterization of dipeptidyl peptidase activity in serum. Soluble CD26/dipeptidyl peptidase IV is responsible for the release of X-Pro dipeptides (2000), Eur. J. Biochem., 267, 5608-5613.
[Lorey 2003] Lorey, S.; Stockel-Maschek, A.; Faust, J.; Brandt, W.; Stiebitz, B.; Gorrell, M.D.; Kahne, T.; Mrestani-Klaus, C.; Wrenger, S.; Reinhold, D.; Ansorge, S.; Neubert, K. Different modes of dipeptidyl peptidase IV (CD26) inhibition by oligopeptides derived from the N-terminus of HIV-1 Tat indicate at least two inhibitor binding sites (2003), Eur. J. Biochem., 270, 2147-2156.
[Busek 2004] Busek, P.; Malik, R.; Sedo, A. Dipeptidyl peptidase IV activity and/or structure homologues (DASH) and their substrates in cancer (2004), Int. J. Biochem. Cell Biol., 36, 408-421.
[Rasmussen 2003] Rasmussen, H.B.; Branner, S.; Wiberg, F.C.; Wagtmann, N. Crystal structure of human dipeptidyl peptidase IV/CD26 in complex with a substrate analog (2003), Nat. Struct. Biol., 10, 19-25.
[Aertgeerts 2004a] Aertgeerts, K.; Ye, S.; Shi, L.; Prasad, S.G.; Witmer, D.; Chi, E.; Sang, B.C.; Wijnands, R.A.; Webb, D.R.; Swanson, R.V. N-linked glycosylation of dipeptidyl peptidase IV (CD26): effects on enzyme activity, homodimer formation, and adenosine deaminase binding (2004), Protein Sci., 13, 145-154.
[Aertgeerts 2004b] Aertgeerts, K.; Ye, S.; Tennant, M.G.; Kraus, M.L.; Rogers, J.; Sang, B.C.; Skene, R.J.; Webb, D.R.; Prasad, G.S. Crystal structure of human dipeptidyl peptidase IV in complex with a decapeptide reveals details on substrate specificity and tetrahedral intermediate formation (2004), Protein Sci., 13, 412-421.
[Thoma 2003] Thoma, R.; Loffler, B.; Stihle, M.; Huber, W.; Ruf, A.; Hennig, M. Structural basis of proline-specific exopeptidase activity as observed in human dipeptidyl peptidase-IV (2003), Structure, 11, 947-959.
[Sakashita 2006] Sakashita, H.; Akahoshi, F.; Kitajima, H.; Tsutsumiuchi, R.; Hayashi, Y. [(S)-gamma-(Arylamino)prolyl]thiazolidine compounds as a novel series of potent and stable DPP-IV inhibitors (2006), Bioorg. Med. Chem., 14, 3662-3671.
[Brandt 2006] Brandt, I.; Lambeir, A.M.; Ketelslegers, J.M.; Vanderheyden, M.; Scharpe, S.; De Meester, I. Dipeptidyl-peptidase IV converts intact B-type natriuretic peptide into its des-SerPro form (2006), Clin. Chem., 52, 82-87.
[Balzarini 2004] Balzarini, J.; Andersson, E.; Schols, D.; Proost, P.; Van Damme, J.; Svennerholm, B.; Horal, P.; Vahlne, A. Obligatory involvement of CD26/dipeptidyl peptidase IV in the activation of the antiretroviral tripeptide glycylprolylglycinamide (GPG-NH(2)) (2004), Int. J. Biochem. Cell Biol., 36, 1848-1859.
[Bjelke 2004] Bjelke, J.R.; Christensen, J.; Branner, S.; Wagtmann, N.; Olsen, C.; Kanstrup, A.B.; Rasmussen, H.B. Tyrosine 547 constitutes an essential part of the catalytic mechanism of dipeptidyl peptidase IV (2004), J. Biol. Chem., 279, 34691-34697.
[Pei 2006] Pei, Z.; Li, X.; Longenecker, K.; von Geldern, T.W.; Wiedeman, P.E.; Lubben, T.H.; Zinker, B.A.; Stewart, K.; Ballaron, S.J.; Stashko, M.A.; Mika, A.K.; Beno, D.W.; Long, M.; Wells, H.; Kempf-Grote, A.J.; Madar, D.J.; McDermott, T.S.; Bhagavatula, L.; Fickes, M.G.; Pireh, D.; Solomon, L.R.; Lake, M.R.; Edalji, R.; Fry, E.H.; Sham, H.L.; Trevillyan, J.M. Discovery, structure-activity relationship, and pharmacological evaluation of (5-substituted-pyrrolidinyl-2-carbonyl)-2-cyanopyrrolidines as potent dipeptidyl peptidase IV inhibitors (2006), J. Med. Chem., 49, 3520-3535.
[Sharoyan 2006] Sharoyan, S.; Antonyan, A.; Mardanyan, S.; Lupidi, G.; Cristalli, G. Influence of dipeptidyl peptidase IV on enzymatic properties of adenosine deaminase (2006), Acta Biochim. Pol., 53, 539-546.
[Chien 2006] Chien, C.; Tsai, C.; Lin, C.; Chou, C.; Chen, X. Identification of hydrophobic residues critical for DPP-IV dimerization (2006), Biochemistry, 45, 7006-7012.
[Kondo 2007b] Kondo, T.; Sugimoto, I.; Nekado, T.; Ochi, K.; Ohtani, T.; Tajima, Y.; Yamamoto, S.; Kawabata, K.; Nakai, H.; Toda, M. Design and synthesis of long-acting inhibitors of dipeptidyl peptidase IV (2007), Bioorg. Med. Chem., 15, 2715-2735.
[Sakashita 2007] Sakashita, H.; Akahoshi, F.; Yoshida, T.; Kitajima, H.; Hayashi, Y.; Ishii, S.; Takashina, Y.; Tsutsumiuchi, R.; Ono, S. Lead optimization of [(S)-gamma-(arylamino)prolyl]thiazolidine focused on gamma-substituent: Indoline compounds as potent DPP-IV inhibitors (2007), Bioorg. Med. Chem., 15, 641-655.
[Kondo 2008] Kondo, T.; Nekado, T.; Sugimoto, I.; Ochi, K.; Takai, S.; Kinoshita, A.; Hatayama, A.; Yamamoto, S.; Kawabata, K.; Nakai, H.; Toda, M. Discovery of long-acting N-(cyanomethyl)-N-alkyl-L-prolinamide inhibitors of dipeptidyl peptidase IV (2008), Bioorg. Med. Chem., 16, 190-208.
[Fukushima 2008a] Fukushima, H.; Hiratate, A.; Takahashi, M.; Mikami, A.; Saito-Hori, M.; Munetomo, E.; Kitano, K.; Chonan, S.; Saito, H.; Suzuki, A.; Takaoka, Y.; Yamamoto, K. Synthesis and structure-activity relationships of potent 4-fluoro-2-cyanopyrrolidine dipeptidyl peptidase IV inhibitors (2008), Bioorg. Med. Chem., 16, 4093-4106.
[Magnin 2006] Magnin, D.R.; Taunk, P.C.; Robertson, J.G.; Wang, A.; Marcinkeviciene, J.; Kirby, M.S.; Hamann, L.G. Seco-prolinenitrile inhibitors of dipeptidyl peptidase IV define minimal pharmacophore requirements at P1 (2006), Bioorg. Med. Chem. Lett., 16, 1731-1734.
[Tsai 2006] Tsai, T.Y.; Coumar, M.S.; Hsu, T.; Hsieh, H.P.; Chien, C.H.; Chen, C.T.; Chang, C.N.; Lo, Y.K.; Wu, S.H.; Huang, C.Y.; Huang, Y.W.; Wang, M.H.; Wu, H.Y.; Lee, H.J.; Chen, X.; Chao, Y.S.; Jiaang, W.T. Substituted pyrrolidine-2,4-dicarboxylic acid amides as potent dipeptidyl peptidase IV inhibitors (2006), Bioorg. Med. Chem. Lett., 16, 3268-3272.
[Sheehan 2007] Sheehan, S.M.; Mest, H.J.; Watson, B.M.; Klimkowski, V.J.; Timm, D.E.; Cauvin, A.; Parsons, S.H.; Shi, Q.; Canada, E.J.; Wiley, M.R.; Ruehter, G.; Evers, B.; Petersen, S.; Blaszczak, L.C.; Pulley, S.R.; Margolis, B.J.; Wishart, G.N.; Renson, B.; Hankotius, D.; Mohr, M.; Zechel, J.C.; Michael Kalbfleisch, J. Discovery of non-covalent dipeptidyl peptidase IV inhibitors which induce a conformational change in the active site (2007), Bioorg. Med. Chem. Lett., 17, 1765-1768.
[Yoshida 2007] Yoshida, T.; Sakashita, H.; Akahoshi, F.; Hayashi, Y. [(S)-gamma-(4-Aryl-1-piperazinyl)-l-prolyl]thiazolidines as a novel series of highly potent and long-lasting DPP-IV inhibitors (2007), Bioorg. Med. Chem. Lett., 17, 2618-2621.
[McIntyre 2007] McIntyre, H.F.; Grant, P. Dipeptidyl peptidase-IV inhibitors: fixing type 2 diabetes? (2007), Br. J. Hosp. Med. (Lond. ), 68, 599-602.
[Ahren 2007b] Ahren, B. GLP-1-based therapy of type 2 diabetes: GLP-1 mimetics and DPP-IV inhibitors (2007), Curr. Diab. Rep., 7, 340-347.
[Drucker 2007] Drucker, D.J. Dipeptidyl peptidase-4 inhibition and the treatment of type 2 diabetes: preclinical biology and mechanisms of action (2007), Diabetes Care, 30, 1335-1343.
[Rosenstock 2008] Rosenstock, J.; Foley, J.E.; Rendell, M.; Landin-Olsson, M.; Holst, J.J.; Deacon, C.F.; Rochotte, E.; Baron, M.A. Effects of the dipeptidyl peptidase-IV inhibitor vildagliptin on incretin hormones, islet function, and postprandial glycemia in subjects with impaired glucose tolerance (2008), Diabetes Care, 31, 30-35.
[Lu 2007] Lu, I.L.; Tsai, K.C.; Chiang, Y.K.; Jiaang, W.T.; Wu, S.H.; Mahindroo, N.; Chien, C.H.; Lee, S.J.; Chen, X.; Chao, Y.S.; Wu, S.Y. A three-dimensional pharmacophore model for dipeptidyl peptidase IV inhibitors (2007), Eur. J. Med. Chem., 43, 1603-1611.
[Yasuda 2006] Yasuda, N.; Nagakura, T.; Inoue, T.; Yamazaki, K.; Katsutani, N.; Takenaka, O.; Clark, R.; Matsuura, F.; Emori, E.; Yoshikawa, S.; Kira, K.; Ikuta, H.; Okada, T.; Saeki, T.; Asano, O.; Tanaka, I. E3024, 3-but-2-ynyl-5-methyl-2-piperazin-1-yl-3,5-dihydro-4H-imidazo[4,5-d]pyridazin-4-one tosylate, is a novel, selective and competitive dipeptidyl peptidase-IV inhibitor (2006), Eur. J. Pharmacol., 548, 181-187.
[Duffy 2007b] Duffy, N.A.; Green, B.D.; Irwin, N.; Gault, V.A.; McKillop, A.M.; OHarte, F.P.; Flatt, P.R. Effects of antidiabetic drugs on dipeptidyl peptidase IV activity: nateglinide is an inhibitor of DPP IV and augments the antidiabetic activity of glucagon-like peptide-1 (2007), Eur. J. Pharmacol., 568, 278-286.
[Green 2006b] Green, B.D.; Flatt, P.R.; Bailey, C.J. Inhibition of dipeptidylpeptidase IV activity as a therapy of type 2 diabetes (2006), Expert. Opin. Emerg. Drugs, 11, 525-539.
[Campbell 2008] Campbell, T.B.; Broxmeyer, H.E. CD26 inhibition and hematopoiesis: a novel approach to enhance transplantation (2008), Front. Biosci., 13, 1795-1805.
[Byrd 2008] Byrd, J.B.; Touzin, K.; Sile, S.; Gainer, J.V.; Yu, C.; Nadeau, J.; Adam, A.; Brown, N.J. Dipeptidyl peptidase IV in angiotensin-converting enzyme inhibitor associated angioedema (2008), Hypertension, 51, 141-147.
[Yates 2007] Yates, N.A.; Deyanova, E.G.; Geissler, W.; Wiener, M.C.; Sachs, J.R.; Wong, K.K.; Thornberry, N.A.; Sinha Roy, R.; Settlage, R.E.; Hendrickson, R.C. Identification of peptidase substrates in human plasma by FTMS based differential mass spectrometry (2007), Int. J. Mass Spectrom., 259, 174-183.
[Crepaldi 2007] Crepaldi, G.; Carruba, M.; Comaschi, M.; Del Prato, S.; Frajese, G.; Paolisso, G. Dipeptidyl peptidase 4 (DPP-4) inhibitors and their role in type 2 diabetes anagement (2007), J. Endocrinol. Invest., 30, 610-614.
[Clairmont 2006] Clairmont, K.B.; Buckholz, T.M.; Pellegrino, C.M.; Buxton, J.M.; Barucci, N.; Bell, A.; Ha, S.; Li, F.; Claus, T.H.; Salhanick, A.I.; Lumb, K.J. Engineering of a VPAC2 receptor peptide agonist to impart dipeptidyl peptidase IV stability and enhance in vivo glucose disposal (2006), J. Med. Chem., 49, 7545-7548.
[Pei 2007] Pei, Z.; Li, X.; von Geldern, T.W.; Longenecker, K.; Pireh, D.; Stewart, K.D.; Backes, B.J.; Lai, C.; Lubben, T.H.; Ballaron, S.J.; Beno, D.W.; Kempf-Grote, A.J.; Sham, H.L.; Trevillyan, J.M. Discovery and structure-activity relationships of piperidinone- and piperidine-constrained phenethylamines as novel, potent, and selective dipeptidyl peptidase IV inhibitors (2007), J. Med. Chem., 50, 1983-1987.
[Lai 2007] Lai, J.H.; Wu, W.; Zhou, Y.; Maw, H.H.; Liu, Y.; Milo, L.J.; Poplawski, S.E.; Henry, G.D.; Sudmeier, J.L.; Sanford, D.G.; Bachovchin, W.W. Synthesis and characterization of constrained peptidomimetic dipeptidyl peptidase IV inhibitors: amino-lactam boroalanines (2007), J. Med. Chem., 50, 2391-2398.
[Yamazaki 2006] Yamazaki, K.; Yasuda, N.; Inoue, T.; Nagakura, T.; Kira, K.; Shinoda, M.; Saeki, T.; Tanaka, I. 7-But-2-ynyl-9-(6-methoxy-pyridin-3-yl)-6-piperazin-1-yl-7,9-dihydro-purin-8-one is a novel competitive and selective inhibitor of dipeptidyl peptidase IV with an antihyperglycemic activity (2006), J. Pharmacol. Exp. Ther., 319, 1253-1257.
[Christopherson 2007] Christopherson, K.W.; Paganessi, L.A.; Napier, S.; Porecha, N.K. CD26 inhibition on CD34+ or lineage- human umbilical cord blood donor hematopoietic stem cells/hematopoietic progenitor cells improves long-term engraftment into NOD/SCID/Beta2null immunodeficient mice (2007), Stem Cells Dev., 16, 355-360.
[Moore 2008] Moore, K.B.; Saudek, C.D. Therapeutic potential of dipeptidyl peptidase-IV inhibitors in patients with diabetes mellitus (2008), Am. J. Ther., 15, 484-491.
[Fukushima 2008b] Fukushima, H.; Hiratate, A.; Takahashi, M.; Saito-Hori, M.; Munetomo, E.; Kitano, K.; Saito, H.; Takaoka, Y.; Yamamoto, K. Synthesis and structure-activity relationships of potent 1-(2-substituted-aminoacetyl)-4-fluoro-2-cyanopyrrolidine dipeptidyl peptidase IV inhibitors (2008), Chem. Pharm. Bull., 56, 1110-1117.
[Christopher 2008] Christopher, R.; Covington, P.; Davenport, M.; Fleck, P.; Mekki, Q.A.; Wann, E.R.; Karim, A. Pharmacokinetics, pharmacodynamics, and tolerability of single increasing doses of the dipeptidyl peptidase-4 inhibitor alogliptin in healthy male subjects (2008), Clin. Ther., 30, 513-527.
[Gupta 2009a] Gupta, R.; Walunj, S.S.; Tokala, R.K.; Parsa, K.V.; Singh, S.K.; Pal, M. Emerging drug candidates of dipeptidyl peptidase IV (DPP IV) inhibitor class for the treatment of type 2 diabetes (2009), Curr. Drug Targets, 10, 71-87.
[Pei 2008] Pei, Z. From the bench to the bedside: dipeptidyl peptidase IV inhibitors, a new class of oral antihyperglycemic agents (2008), Curr. Opin. Drug Discov. Devel., 11, 512-532.
[Gwaltney 2008] Gwaltney, S.L. Medicinal chemistry approaches to the inhibition of dipeptidyl peptidase IV (2008), Curr. Top. Med. Chem., 8, 1545-1552.
[Dai 2008] Dai, H.; Gustavson, S.M.; Preston, G.M.; Eskra, J.D.; Calle, R.; Hirshberg, B. Non-linear increase in GLP-1 levels in response to DPP-IV inhibition in healthy adult subjects (2008), Diabetes Obes. Metab., 10, 506-513.
[Ahren 2008a] Ahren, B. Emerging dipeptidyl peptidase-4 inhibitors for the treatment of diabetes (2008), Expert. Opin. Emerg. Drugs, 13, 593-607.
[Gallwitz 2008] Gallwitz, B. Saxagliptin, a dipeptidyl peptidase IV inhibitor for the treatment of type 2 diabetes (2008), IDrugs, 11, 906-917.
[Serra 2008] Serra, D.; He, Y.L.; Bullock, J.; Riviere, G.J.; Balez, S.; Schwartz, S.; Wang, Y.; Ligueros-Saylan, M.; Jarugula, V.; Dole, W.P. Evaluation of pharmacokinetic and pharmacodynamic interaction between the dipeptidyl peptidase IV inhibitor vildagliptin, glyburide and pioglitazone in patients with Type 2 diabetes (2008), Int. J. Clin. Pharmacol. Ther., 46, 349-364.
[Boschmann 2009] Boschmann, M.; Engeli, S.; Dobberstein, K.; Budziarek, P.; Strauss, A.; Boehnke, J.; Sweep, F.C.; Luft, F.C.; He, Y.; Foley, J.E.; Jordan, J. Dipeptidyl-peptidase-IV inhibition augments postprandial lipid mobilization and oxidation in type 2 diabetic patients (2009), J. Clin. Endocrinol. Metab., 94, 846-852.
[Forssmann 2008] Forssmann, U.; Stoetzer, C.; Stephan, M.; Kruschinski, C.; Skripuletz, T.; Schade, J.; Schmiedl, A.; Pabst, R.; Wagner, L.; Hoffmann, T.; Kehlen, A.; Escher, S.E.; Forssmann, W.G.; Elsner, J.; von Hoersten, S. Inhibition of CD26/dipeptidyl peptidase IV enhances CCL11/eotaxin-mediated recruitment of eosinophils in vivo (2008), J. Immunol., 181, 1120-1127.
[Connolly 2008] Connolly, B.A.; Sanford, D.G.; Chiluwal, A.K.; Healey, S.E.; Peters, D.E.; Dimare, M.T.; Wu, W.; Liu, Y.; Maw, H.; Zhou, Y.; Li, Y.; Jin, Z.; Sudmeier, J.L.; Lai, J.H.; Bachovchin, W.W. Dipeptide boronic acid inhibitors of dipeptidyl peptidase IV: determinants of potency and in vivo efficacy and safety (2008), J. Med. Chem., 51, 6005-6013.
[Fuchs 2009] Fuchs, H.; Tillement, J.P.; Urien, S.; Greischel, A.; Roth, W. Concentration-dependent plasma protein binding of the novel dipeptidyl peptidase 4 inhibitor BI 1356 due to saturable binding to its target in plasma of mice, rats and humans (2009), J. Pharm. Pharmacol., 61, 55-62.
[Thomas 2008] Thomas, L.; Eckhardt, M.; Langkopf, E.; Tadayyon, M.; Himmelsbach, F.; Mark, M. (R)-8-(3-amino-piperidin-1-yl)-7-but-2-ynyl-3-methyl-1-(4-methyl-quinazolin-2-ylmethyl)-3,7-dihydro-purine-2,6-dione (BI 1356), a novel xanthine-based dipeptidyl peptidase 4 inhibitor, has a superior potency and longer duration of action compared with oth (2008), J. Pharmacol. Exp. Ther., 325, 175-182.
[Someya 2008] Someya, Y.; Tahara, A.; Nakano, R.; Matsuyama-Yokono, A.; Nagase, I.; Fukunaga, Y.; Takasu, T.; Hayakawa, M.; Shibasaki, M. Pharmacological profile of ASP8497, a novel, selective, and competitive dipeptidyl peptidase-IV inhibitor, in vitro and in vivo (2008), Naunyn Schmiedebergs Arch. Pharmacol., 377, 209-217.
[Ahren 2008b] Ahren, B. Novel combination treatment of type 2 diabetes DPP-4 inhibition + metformin (2008), Vasc. Health Risk Manag., 4, 383-394.
[Boehringer 2010] Boehringer, M.; Fischer, H.; Hennig, M.; Hunziker, D.; Huwyler, J.; Kuhn, B.; Loeffler, B.M.; Luebbers, T.; Mattei, P.; Narquizian, R.; Sebokova, E.; Sprecher, U.; Wessel, H.P. Aryl- and heteroaryl-substituted aminobenzo[a]quinolizines as dipeptidyl peptidase IV inhibitors (2010), Bioorg. Med. Chem. Lett., 20, 1106-1108.
[Wang 2009] Wang, L.; Zhang, B.; Ji, J.; Li, B.; Yan, J.; Zhang, W.; Wu, Y.; Wang, X. Synthesis and evaluation of structurally constrained imidazolidin derivatives as potent dipeptidyl peptidase IV inhibitors (2009), Eur. J. Med. Chem., 44, 3318-3322.
[Yu 2010] Yu, D.M.; Yao, T.W.; Chowdhury, S.; Nadvi, N.A.; Osborne, B.; Church, W.B.; McCaughan, G.W.; Gorrell, M.D. The dipeptidyl peptidase IV family in cancer and cell biology (2010), FEBS J., 277, 1126-1144.
[Kotackova 2009] Kotackova, L.; Balaziova, E.; Sedo, A. Expression pattern of dipeptidyl peptidase IV activity and/or structure homologues in cancer (2009), Folia Biol. (Praha), 55, 77-84.
[Jang 2010] Jang, S.; Chung, T.Y.; Shin, J.; Lin, K.L.; Tzen, J.T.; Li, F.Y. Docking study of the precursor peptide of matoparan onto its putative processing enzyme, dipeptidyl peptidase IV: a revisit to molecular ticketing (2010), J. Comput. Aided Mol. Des., 24, 213-224.
[Diez-Torrubia 2010] Diez-Torrubia, A.; Garcia-Aparicio, C.; Cabrera, S.; De Meester, I.; Balzarini, J.; Camarasa, M.J.; Velazquez, S. Application of the dipeptidyl peptidase IV (DPPIV/CD26) based prodrug approach to different amine-containing drugs (2010), J. Med. Chem., 53, 559-572.
[Jiang 2010] Jiang, Y.K. Molecular docking and 3D-QSAR studies on beta-phenylalanine derivatives as dipeptidyl peptidase IV inhibitors (2010), J. Mol. Model., 16, 1239-1249.
[Lawandi 2009] Lawandi, J.; Toumieux, S.; Seyer, V.; Campbell, P.; Thielges, S.; Juillerat-Jeanneret, L.; Moitessier, N. Constrained peptidomimetics reveal detailed geometric requirements of covalent prolyl oligopeptidase inhibitors (2009), J. Med. Chem., 52, 6672-6684.
[Zhang 2019] Zhang, Y.; Liu, H.; Hong, H.; Luo, Y. Purification and identification of dipeptidyl peptidase IV and angiotensin-converting enzyme inhibitory peptides from silver carp (Hypophthalmichthys molitrix) muscle hydrolysate (2019), Eur. Food Res. Technol., 245, 243-255 .